Paper: PMC5382931
Pathway figure: Genotype Correlation Analysis Reveals Pathway-Based Functional Disequilibrium and Potential Epistasis in the Human Interactome
